Organism: Coxiella burnetii (strain RSA 493 / Nine Mile phase I)

Member: 3-demethoxyubiquinol 3-hydroxylase, gene coq7 (CBU_1870), UniProt Q83AL3, EC 1.14.99.60
  a 5-methoxy-2-methyl-3-(all-trans-polyprenyl)benzene-1,4-diol + AH2 + O2 = a 3-demethylubiquinol + A + H2O [RHEA:50908]
  Cofactors: Fe cation
  Location: Cell membrane; Peripheral membrane protein
  Evidence for the pathway: by sequence model
Member: 4-hydroxybenzoate octaprenyltransferase, gene ubiA (CBU_0055), UniProt Q83F93, EC 2.5.1.39
  all-trans-octaprenyl diphosphate + 4-hydroxybenzoate = 4-hydroxy-3-(all-trans-octaprenyl)benzoate + diphosphate [RHEA:27782]
  Cofactors: Mg(2+)
  Location: Cell inner membrane; Multi-pass membrane protein
  Evidence for the pathway: by sequence model
Member: Probable chorismate pyruvate-lyase, gene ubiC (CBU_0054), UniProt Q83F94, EC 4.1.3.40
  chorismate = 4-hydroxybenzoate + pyruvate [RHEA:16505]
  Location: Cytoplasm
  Evidence for the pathway: by sequence model
Member: Ubiquinone/menaquinone biosynthesis C-methyltransferase UbiE, gene ubiE (CBU_2017), UniProt Q83A90, EC 2.1.1.163, 2.1.1.201
  a 2-demethylmenaquinol + S-adenosyl-L-methionine = a menaquinol + S-adenosyl-L-homocysteine + H(+) [RHEA:42640]
  a 2-methoxy-6-(all-trans-polyprenyl)benzene-1,4-diol + S-adenosyl-L-methionine = a 5-methoxy-2-methyl-3-(all-trans-polyprenyl)benzene-1,4-diol + S-adenosyl-L-homocysteine + H(+) [RHEA:28286]
  Function: Methyltransferase required for the conversion of demethylmenaquinol (DMKH2) to menaquinol (MKH2) and the conversion of 2-polyprenyl-6-methoxy-1,4-benzoquinol (DDMQH2) to 2-polyprenyl-3-methyl-6-methoxy-1,4-benzoquinol (DMQH2).
  Evidence for the pathway: by sequence model
Member: Ubiquinone biosynthesis O-methyltransferase, gene ubiG (CBU_0350), UniProt Q820B5, EC 2.1.1.222, 2.1.1.64
  a 3-demethylubiquinol + S-adenosyl-L-methionine = a ubiquinol + S-adenosyl-L-homocysteine + H(+) [RHEA:44380]
  a 3-(all-trans-polyprenyl)benzene-1,2-diol + S-adenosyl-L-methionine = a 2-methoxy-6-(all-trans-polyprenyl)phenol + S-adenosyl-L-homocysteine + H(+) [RHEA:31411]
  Evidence for the pathway: by sequence model

Pathway: ubiquinone biosynthesis (cofactor biosynthesis) in Coxiella burnetii (strain RSA 493 / Nine Mile phase I).
